Pathway figure: Bi-directional EV-mediated communication between astrocytes and glioblastoma cells
Paper: Extracellular vesicle-mediated bilateral communication between glioblastoma and astrocytes. Lisa Nieland, et al. Trends Neurosci. ;44(3):215-226. PMC7904598, F2
Possible Homo sapiens genes, matched automatically to the figure's text: IL16, GFAP, STAT3

Caption: EVs can transport different types of cargo, including DNA, RNA, receptors and other proteins. Both astrocytes and glioblastoma cells shed EVs, carrying various cargoes as illustrated in the schematic. Moreover, EVs that originate from glioblastoma cells contain CD147, which increases MMP expression in astrocytes and in turn contributes to the breakdown of the ECM, leading to enhanced invasion of glioblastoma cells. Gfap mRNA is upregulated in astrocytes, indicating a conversion to reactive astrocytes in the context of glioblastoma. Moreover, the MYC signaling pathway, an oncogene, is activated in astrocytes, whereas TP53, a tumor suppressor gene is downregulated upon glioblastoma-derived EV uptake, suggesting that astrocytes transform to tumor-like cells. Both mTOR and p70S6K signaling pathways, critical for translational regulation, and initiation and control of protein synthesis, are upregulated in astrocytes as a result of exposure to glioblastoma-derived EVs. Concurrently, EVs shed by astrocytes contain multiple PTEN targeting miRNAs, including miR-19b and miR-20a, leading to a decrease in PTEN expression in the tumor cells, which enhances tumor cell proliferation. In addition, astrocytes induce an upregulation of MMP14 in glioblastoma cells which promotes ECM degradation and tumor cell migration. Taken together, glioblastoma cells are able to alter astrocytes by the release of EVs, which change the phenotype of astrocytes to become supportive of tumor progression. The “transformed” astrocytes shed EVs supporting glioblastoma cells instead of defending the CNS.
